UMP biosynthesis via salvage pathway in Chromobacterium violaceum (strain ATCC 12472 / DSM 30191 / JCM 1249 / CCUG 213 / NBRC 12614 / NCIMB 9131 / NCTC 9757 / MK)

Class: Pyrimidine metabolism

Sub-pathway: UMP from uracil
Step 1 of 1: Uracil phosphoribosyltransferase, gene upp (CV_3621), UniProt Q7NS06, EC 2.4.2.9
  UMP + diphosphate = 5-phospho-alpha-D-ribose 1-diphosphate + uracil [RHEA:13017]
  Cofactors: Mg(2+)
  Regulation: Allosterically activated by GTP.
  Evidence for the pathway: by sequence model
